D-serine metabolism

Organisms with evidence: Arabidopsis thaliana, Oryza sativa, Hordeum vulgare, Oryza sativa
Source: PlantCyc 17.0

Identifier: PWY-6196
Pathway class: D-Amino Acid Degradation
Sub-pathways: D-serine degradation
Expected taxonomic range: cellular organisms
References: PMID 17523597, 19249065

Summary:
D-Amino acids are synthesized by amino acid racemases that catalyze the racemization of L- and D-amino acids, and a number of the enzymes such as alanine, aspartate, glutamate, serine, and phenylalanine racemase have been isolated and their genes cloned from microorganisms. Serine racemase is a unique enzyme discovered in eukaryotes, which requires pyridoxal 5-phosphate (PLP) as a coenzyme [PMID 19249065]. In plants, a number of D-amino acids such as D-alanine, D-aspartate, and D-glutamate were detected in pea seedlings barley grain, blossoms of hops and tobacco leaves.

Steps:
1. L-serine <=> D-serine (EC 5.1.1.10, 5.1.1.18; 5.1.1.18-RXN)
   enzyme: serine racemase [Arabidopsis thaliana], encoded by AT4G11640; evidence: PMID 16483618. Note: A cDNA clone was isolated from Arabidopsis thaliana and recombinantly expressed in E.coli. The functional protein encoded was shown to be a serine racemase. Specific activities of racemization of L-serine to D-serine and dehydration of L-serine to pyruvate were demonstrated, indicating that it is a bifunctional enzyme
   enzyme: serine racemase [Oryza sativa], encoded by SerR; evidence: PMID 19249065. Note: A cDNA clone was isolated from germinated unpolished Oryza sativa grains which contain a higher amount of D-serine. This gene encoded a putative serine racemase gene called serr. This gene was recombinantly expressed in E.coli, the gene product was purified to homogeniety. This enzyme was bifunctional and catalyzed serine racemization and dehydratase activity.
   enzyme: serine racemase [Hordeum vulgare], encoded by sr; evidence: PMID 17499824. Note: A cDNA clone was isolated from Hordeum vulgare. The cDNA encoded a serine racemase. The gene product was purified and shown to catalyze the racemization of D-serine as well as the dehydration of serine to pyruvate. The enzyme requires PLP and cations like Ca2+ and Mg2+.
[D-serine degradation]
2. D-serine => 2-aminoprop-2-enoate + H2O (RXN-15581)
   no enzyme is linked to this step in the database
3. 2-aminoprop-2-enoate => 2-iminopropanoate (RXN-15124; spontaneous)
4. 2-iminopropanoate + H2O => pyruvate + ammonium (EC 3.5.99.10; RXN-15127; spontaneous)

Genes (3): AT4G11640, SerR, sr
